# Riboflavin Drug Metabolism (SMP0130820, PW132488)

Organism: Homo sapiens
Category: Metabolic

## Proteins
Solute carrier organic anion transporter family member 1B1 (SLCO1B1, Q9Y6L6)

## Compounds and other labels in the diagram
Liver; Riboflavin

## Description
Riboflavin is a drug that is not metabolized by the human body as determined by current research and biotransformer analysis. Riboflavin passes through the liver and is then excreted from the body mainly through the kidney.

## References
PMID 29126136, PMID 10358072, PMID 10601278, PMID 10644574